CHRISTIANSON_ANAC102_KO_SEED-0.1%O2_UP
Arabidopsis thaliana, PlantGSEA

Up-regulated in ANAC102 KO seeds treated with 0.1%O2 (Table S4 PubmedID:19176720)

Low-oxygen stress imposed by field waterlogging is a serious impediment to plant germination and growth. Plants respond to waterlogging with a complex set of physiological responses regulated at the transcriptional, cellular, and tissue levels. The Arabidopsis (Arabidopsis thaliana) NAC domain-containing gene ANAC102 was shown to be induced under 0.1% oxygen within 30 min in both roots and shoots as well as in 0.1% oxygen-treated germinating seeds. Overexpression of ANAC102 altered the expression of a number of genes, including many previously identified as being low-oxygen responsive. Decreasing ANAC102 expression had no effect on global gene transcription in plants but did alter expression patterns in low-oxygen-stressed seeds. Increasing or decreasing the expression of ANAC102 did not affect adult plant survival of low-oxygen stress. Decreased ANAC102 expression significantly decreased germination efficiency following a 0.1% oxygen treatment, but increased expression had no effect on germination. This protective role during germination appeared to be specific to low-oxygen stress, implicating ANAC102 as an important regulator of seed germination under flooding.

Authors: Liming Lai and Xijin Ge
Collection: Literature

Genes (94):
AIG2L, AIRP2, AOX1A, ARPN, AT1G02700, AT1G04560, AT1G05510, AT1G14950, AT1G23050, AT1G24735, AT1G27990, AT1G29680, AT1G30860, AT1G31750, AT1G47540, AT1G60680, AT1G72100, AT1G73020, AT1G78850, AT2G18560, AT2G29340, AT2G33520, AT2G35310, AT2G38905, AT2G41730,
AT2G42560, AT2G43590, AT3G05260, AT3G12955, AT3G21380, AT3G26770, AT3G56350, AT3G58450, AT4G03200, AT4G19390, AT4G25580, AT4G27530, AT4G29200, AT4G31830, AT4G36700, AT5G01300, AT5G05320, AT5G07360, AT5G20050, AT5G42290, AT5G43770, AT5G45310, AT5G45690, AT5G59170, AT5G60760,
AT5G65470, AT5G65530, AT5G66430, AT5G66780, ATECP31, AtMT4a, AtMT4b, ATPXG2, ATS1, BETA-TIP, CBSX4, CYP71B14, CYP81D8, DOG1, FER1, FER2, GASA2, GASA3, GSTF7, GSTU11, HIPP27, HSD1, LEA14, LEA18, LEA4-5,
M10, M17, MLP31, NF-YA7, NYE1, OLEO3, OLEO4, PDF2.1, PEN3, PIL2, ROC1, SESA3, SESA4, SRG3, TI1, TIP3;1, WRKY33, XERO1, ZCF37
